RAI14: innate immunity interactions
Curated in InnateDB. Organism: Homo sapiens.

- Complex of 4 interactors (physical association). anti tag coimmunoprecipitation, epithelial cell, embryonic kidney cell line, PMID 21903422
- RAI14 interacts with Stat3 (physical association). pull down, epithelial cell, embryonic kidney cell line, PMID 24013128
- ZFP41 interacts with RAI14 (physical association). anti tag coimmunoprecipitation, epithelial cell, embryonic kidney cell line, PMID 26186194